MNXR162862: Triacylglycerol acylhydrolase (14:0/16:1(9Z)/16:1(9Z))

Reaction: 1,2-Diacyl-sn-glycerol(14:0/16:1(9Z)) (MNXM1091499) + (9Z)-hexadecenoate (MNXM1107900) = Triacylglycerol (14:0/16:1(9Z)/16:1(9Z)) (MNXM1094160) + H2O (WATER)
Not balanced or not checked.
Compounds:
- 1,2-Diacyl-sn-glycerol(14:0/16:1(9Z)) (MNXM1091499; biggM:12dgr1401619Z)
- (9Z)-hexadecenoate (MNXM1107900; chebi:32372), C16H29O2, charge -1, SMILES CCCCCC/C=C\CCCCCCCC(=O)[O-]
- Triacylglycerol (14:0/16:1(9Z)/16:1(9Z)) (MNXM1094160; biggM:tag1401619Z1619Z)
- H2O (WATER; mnx:WATER), H2O, charge 0, SMILES [H]O[H]

The same reaction in each source database:
- BiGG TAGAH_MYRS_HDE_HDE_c (Triacylglycerol acylhydrolase (14:0/16:1(9Z)/16:1(9Z))): H+ + Hexadecenoate (n-C16:1) + 1,2-Diacyl-sn-glycerol(14:0/16:1(9Z)) = H2O H2O + Triacylglycerol (14:0/16:1(9Z)/16:1(9Z))
